SPAG5 (Homo sapiens): relations recorded in Comparative Toxicogenomics Database
Pathway Commons computed the links between genes from records about chemicals. Many just mean that two genes share a chemical or a treatment in the cited papers.

SPAG5 has its expression controlled by NOG [PMID 27188386]; TP53 [PMID 15016801].
SPAG5 has its state changed by AQP7 [PMID 11972053, 32406909]; AQP9 [PMID 11972053, 19341753, 32406909]; AS3MT [PMID 28537708, 32406909]; CTSL [PMID 23968587, 32406909]; GSTO1 [PMID 16930657, 32406909]; PNP [PMID 12928150, 19248796, 32406909]; SLCO1B1 [PMID 16479312, 32406909].
SPAG5 is affected by 17beta-estradiol [PMID 19167446, 19484750]; 2,2',4,4'-Tetrabromodiphenyl ether [PMID 31173147, 31675489]; 2,3-dimethoxynaphthalene-1,4-dione [PMID 19031421]; 2,4,6-tribromophenol [PMID 31675489]; 2,4-dibromophenyl 2,4,6-tribromophenyl ether [PMID 31675489]; 3,3',5,5'-tetrabromobisphenol A [PMID 31675489]; 5-azacytidine [PMID 18720364]; 5-fluorouracil; Enterolactone [PMID 19167446]; FR900359 [PMID 37730182]; N-Nitrosopyrrolidine [PMID 32234424]; Resveratrol [PMID 19167446, 23557933]; aflatoxin B1 [PMID 20106945, 27153756]; all-trans-retinoic acid [PMID 33167477]; antimycin A [PMID 33512557]; arsenite(3-) [PMID 32406909]; azathioprine [PMID 22623647]; azoxystrobin [PMID 33512557]; benzene [PMID 19162166]; benzo[a]pyrene [PMID 20064835, 22228805]; benzo[a]pyrene diol epoxide I [PMID 20382639]; bisphenol A [PMID 29275510, 30903817, 31675489, 32145629, 33376534, 34947998]; caffeine [PMID 35688186]; calcitriol [PMID 21592394]; carbamazepine [PMID 25979313].
SPAG5 is affected by copper(II) sulfate [PMID 19549813]; coumarin [PMID 35688186]; coumestrol [PMID 19167446]; cyclosporin A [PMID 20106945, 21632981, 25562108]; decabromodiphenyl ether [PMID 31675489]; deguelin [PMID 33512557]; deoxynivalenol [PMID 31863870]; diallyl trisulfide [PMID 34995734]; dioxygen [PMID 26516004]; dorsomorphin [PMID 27188386]; fenpyroximate [PMID 33512557]; folic acid [PMID 24657277]; genistein [PMID 18847459]; glycidyl methacrylate [PMID 36641056]; hydrogen peroxide [PMID 20044591, 23410634]; ivermectin [PMID 32959892]; lithium chloride [PMID 23527032]; lucanthone [PMID 21148553]; menadione [PMID 20044591, 23410634]; methotrexate [PMID 24657277]; nickel atom [PMID 19031421, 25583101]; paracetamol [PMID 22230336, 29067470]; perfluorononanoic acid [PMID 32588087]; phorbol 13-acetate 12-myristate [PMID 19031421]; picoxystrobin [PMID 33512557].
SPAG5 is affected by piroxicam [PMID 21858171]; polychlorobiphenyl [PMID 21334430]; propanal [PMID 26079696]; pyrimidifen [PMID 33512557]; quercetin [PMID 21632981]; rotenone [PMID 33512557]; sodium arsenite [PMID 29301061, 34032870]; sunitinib [PMID 31533062]; tebufenpyrad [PMID 33512557]; tert-butyl hydroperoxide [PMID 23410634]; testosterone [PMID 21592394]; tetrachloroethene [PMID 19031421]; thalidomide [PMID 18720364]; thapsigargin [PMID 22378314]; thifluzamide [PMID 33512557]; trichostatin A [PMID 26272509, 27188386]; troglitazone [PMID 19140230]; tunicamycin [PMID 22378314]; valproic acid [PMID 23179753, 25979313, 28001369, 29154799].
SPAG5 is in a complex with G3BP1.